CHRNB2 (Homo sapiens): relations recorded in Comparative Toxicogenomics Database
Pathway Commons computed the links between genes from records about chemicals. Many just mean that two genes share a chemical or a treatment in the cited papers.

CHRNB2 catalyses a step that precedes the step catalysed by PTH [PMID 15891005, 21715663]; VDR [PMID 15883634, 16048257, 21715663].
CHRNB2 changes the state of ALG2 [PMID 18997320, 21715663]; ALOX5 [PMID 7577949, 21715663]; ALPP [PMID 16815919, 21715663]; ANXA5 [PMID 11578147, 16076491, 21715663]; AOC1 [PMID 12072962, 21715663]; BID [PMID 19284563, 21715663]; CALM1 [PMID 1309948, 2457808, 2844759, 5961668, 6122609, 6218823 and 67 more]; CAPN1 [PMID 21715663, 31398423]; CASR [PMID 21715663]; CDK5R1 [PMID 18242949, 21715663]; CP [PMID 17242517, 21715663]; F8 [PMID 11513607, 21715663]; GABBR1 [PMID 15627515, 21715663]; GABBR2 [PMID 15627515, 21715663]; GAST [PMID 9277405, 21715663]; GSK3B [PMID 21715663]; IL1B [PMID 21320518, 21715663]; IL2 [PMID 21320518, 21715663]; ITGB1BP2 [PMID 21715663, 23184943]; ITIH1 [PMID 16768462, 21715663]; ITIH2 [PMID 16768462, 21715663]; MAPK1 [PMID 18448488, 21715663]; MAPK3 [PMID 18448488, 21715663]; MAPT [PMID 21715663]; MARCO [PMID 18836211, 21715663].
CHRNB2 changes the state of MGP [PMID 18369157, 21715663]; MMP2 [PMID 21715663, 22314268]; MMP9 [PMID 21715663, 22314268]; OCLN [PMID 11054866, 21715663]; PCDH19 [PMID 18469813, 21715663]; PRL [PMID 6197504, 21715663]; PRLR [PMID 6197504, 21715663]; PTK2 [PMID 10640419, 11054866, 21715663, 29803841]; RYR1 [PMID 15381065, 15628869, 21715663]; S100A13 [PMID 16766622, 21715663]; S100A2 [PMID 17239974, 21715663]; S100A8 [PMID 17050004, 21715663]; S100A9 [PMID 17050004, 21715663]; SOD1 [PMID 21715663]; STAT3 [PMID 18448488]; SUGT1 [PMID 21715663, 23184943]; TJP1 [PMID 11054866, 21715663]; TNFAIP6 [PMID 16768462, 21715663]; TNNC1 [PMID 1309948, 2457808, 2844759, 5961668, 6218823, 8107964 and 52 more]; UMOD [PMID 21715663, 35263610]; WNT5A [PMID 21715663, 24658506].
CHRNB2 controls expression of GSK3B [PMID 21715663].
CHRNB2 has its state changed by ACHE [PMID 7891159, 11517245, 12604691, 14645658, 15733544, 15885267 and 9 more]; ADCYAP1 [PMID 11517245, 19926922]; ADCYAP1R1 [PMID 11517245, 19926922]; ADIPOQ [PMID 11517245, 19081562]; AKR1C3 [PMID 11517245, 19010312, 20036328]; AKR1C4 [PMID 11517245, 21570127]; ALB [PMID 7891159, 11517245, 12604691, 14645658, 15733544, 15885267 and 9 more]; BCHE [PMID 5412891, 7891159, 11517245, 12604691, 14645658, 15733544 and 9 more]; BDNF [PMID 7891159, 11517245, 12604691, 14645658, 15733544, 15885267 and 8 more]; BMP15 [PMID 11517245, 22366471]; BMP2 [PMID 11517245, 20639315, 23313114]; CGA [PMID 11517245, 19501113, 20378682, 20926582, 22451503]; CGB3 [PMID 8263139, 11517245, 16085667, 18191855, 18832102, 19368227 and 13 more]; CGB5 [PMID 8263139, 11517245, 16085667, 18191855, 18832102, 19368227 and 13 more]; CGB8 [PMID 8263139, 11517245, 16085667, 18191855, 18832102, 19368227 and 13 more]; CHD8 [PMID 7891159, 11517245, 12604691, 14645658, 15733544, 15885267 and 8 more]; COMT [PMID 11517245, 15288375]; CRH [PMID 11517245, 17170093]; CSF3 [PMID 9018096, 14645658]; CX3CL1 [PMID 11517245, 18292196]; CYP11A1 [PMID 11502818, 11517245, 15819722]; CYP19A1 [PMID 9435150, 11517245, 16024248, 16030167, 16054388, 16569475 and 4 more]; CYP1A1 [PMID 11517245, 31374317]; CYP2A6 [PMID 9336329, 10336510, 11708903, 14645658, 15615518, 16569710 and 2 more]; CYP2C19 [PMID 9714305, 11517245].
CHRNB2 has its state changed by CYP3A4 [PMID 11517245, 11711029, 22524704]; DEK [PMID 14645658, 28558019]; ESR1 [PMID 11517245, 16061840]; ESRRA [PMID 11517245, 20351196]; F2 [PMID 11517245, 22207716]; F2R [PMID 11517245, 22207716]; F2RL3 [PMID 11517245, 22207716]; FGF8 [PMID 11517245]; FGF9 [PMID 11517245, 22798350, 22872763]; FSHB [PMID 8263139, 11517245, 17028438, 17099214, 17656051, 18325989 and 23 more]; GDF9 [PMID 11517245, 22366471]; GNRH1 [PMID 11517245, 19261682]; GSTA1 [PMID 11517245, 23650189]; GSTA3 [PMID 11517245, 18426392, 23650189]; HSD17B1 [PMID 11517245, 16054388, 18855374]; HSD17B12 [PMID 11517245, 16166196, 17280614, 17641292]; HSD17B2 [PMID 11517245, 16054388]; HSD17B4 [PMID 11517245, 16054388]; HSD17B7 [PMID 11517245, 16054388]; HSD3B1 [PMID 11517245, 16054388]; IGF1 [PMID 11517245, 17656051, 19081562, 21239528, 21315524, 21885231 and 4 more]; IGF2 [PMID 11517245, 24055520]; LEP [PMID 11517245, 19849856]; LEPR [PMID 11517245, 19849856]; LHB [PMID 8263139, 11517245, 16740971, 17154301, 19394185, 19617652 and 9 more].
CHRNB2 has its state changed by MTHFR [PMID 7891159, 11517245, 12604691, 14645658, 15733544, 15885267 and 7 more]; NAMPT [PMID 11517245, 23315983]; NOG [PMID 11517245, 20639315]; NR5A1 [PMID 11517245, 20045459]; PAEP [PMID 11517245, 15852231]; PAPPA [PMID 11517245, 20130263]; POMC [PMID 11517245, 19489000, 21332028]; PON1 [PMID 7891159, 11517245, 12604691, 14645658, 15733544, 15885267 and 11 more]; PRL [PMID 2943108, 11517245, 12650681]; RAD50 [PMID 11517245, 21520325]; SLC22A3 [PMID 15733544, 16263091]; SLURP1 [PMID 7891159, 11517245, 12604691, 14645658, 15733544, 15885267 and 8 more]; SMAD2 [PMID 11517245]; SMAD3 [PMID 11517245]; SULT1E1 [PMID 11517245]; TGFB1 [PMID 11517245, 18511507, 18635743]; TNF [PMID 11517245, 16030167, 16891052, 19092986]; VIP [PMID 11517245, 19926922].
CHRNB2 is affected by (-)-lobeline [PMID 14645658]; 1,1-dimethyl-4-phenylpiperazinium iodide [PMID 14645658]; 13-desmethylspirolide C; 17alpha-ethynylestradiol [PMID 11517245, 11711029]; 17beta-estradiol [PMID 11517245, 31614463]; 2,2',4,4'-tetrachlorobiphenyl [PMID 20861069]; 2-(2-amino-3-methoxyphenyl)chromen-4-one [PMID 21715663]; 3,3',5,5'-tetrabromobisphenol A [PMID 22547355, 22750351]; 3,4-methylenedioxymethamphetamine [PMID 20132834]; 4-nonylphenol [PMID 11711029]; 4-octylphenol [PMID 11711029]; Antimony trioxide [PMID 22750351]; Atropine [PMID 15733544]; Ca ++ [PMID 21715663]; Desformylflustrabromine [PMID 21905680]; Galantamine [PMID 15733544]; Hexamethonium [PMID 14645658]; LY294002 [PMID 21715663]; Mecamylamine [PMID 12604691, 14645658, 16569710, 21715663, 34628512]; Mivacurium [PMID 16931985]; N(alpha)-methyl-L-tryptophan [PMID 31054353]; Nicotine [PMID 9336329, 10336510, 14645658, 16569710, 20457658, 28555334 and 4 more]; acetylcholine [PMID 7891159, 9397513, 11517245, 12604691, 14608492, 14645658 and 11 more]; alcuronium [PMID 14645658]; aluminium hydroxide [PMID 22750351].
CHRNB2 is affected by antimycin A [PMID 33512557]; atracurium [PMID 16931985]; bentonite [PMID 22750351]; benzo[a]pyrene [PMID 27901495]; bisphenol A [PMID 11711029]; butan-1-ol [PMID 12604691]; carbachol [PMID 11708903, 14645658]; carbamazepine; choline [PMID 14645658]; cisatracurium [PMID 16931985]; clothianidin [PMID 21538459]; cyclosporin A [PMID 22147139, 27989131]; cytisine [PMID 14645658]; decabromodiphenyl ether [PMID 22750351]; decamethonium [PMID 14645658]; deguelin [PMID 33512557]; dichlorvos [PMID 15733544]; diethylstilbestrol [PMID 11711029]; dihydro-beta-erythroidine [PMID 11600638, 12604691, 14645658, 16569710, 16601104, 21715663]; epibatidine [PMID 11708903, 14645658]; flame retardant [PMID 22547355, 22750351]; imidacloprid [PMID 11708903, 21538459, 34628512]; magnesium dihydroxide [PMID 22750351]; methyllycaconitine [PMID 14645658, 16569710]; pancuronium [PMID 14645658, 16931985].
CHRNB2 is affected by physostigmine [PMID 14645658, 15733544]; progesterone [PMID 11517245]; pyrazines; pyridines; rivastigmine [PMID 15733544]; rocuronium [PMID 16931985]; scopolamine [PMID 15733544]; succinylcholine [PMID 14645658]; tacrine [PMID 15733544]; tamoxifen [PMID 11711029]; tetrachloroethene [PMID 15885267]; toluene [PMID 15885267]; triphenyl phosphate [PMID 22750351]; tubocurarine [PMID 11711029, 14645658, 16569710, 16931985]; valproic acid [PMID 29154799]; varenicline; vecuronium bromide [PMID 14645658, 16931985].
CHRNB2 is in a complex with CHRNA3; CHRNA4 [PMID 12202488]; CHRNB4.